FruR regulon
Salmonella typhimurium LT2, RegPrecise 3

Biological process: Central carbohydrate metabolism
Effector: Fructose-1-phosphate; Fructose-1,6-diphosphate
Regulator family: LacI
Regulator locus tag: STM0118
Regulog: FruR - Enterobacteriales
Regulator type: Transcription factor
Regulation mode: activator (repressor)
Size: 50 genes in 24 operons
Method: comparative genomics reconstruction; positions are relative to the first gene's start codon

Regulated operons:
Operon icdA
  Site: GCTGAATCGCTTAACG at -246 (score 4.1)
  icdA (STM1238): Isocitrate dehydrogenase [NADP] (EC 1.1.1.42)
Operon adhE
  Site: GCTGAAAGGTGTCAGC at -265 (score 4.6)
  adhE (STM1749): Alcohol dehydrogenase (EC 1.1.1.1); Acetaldehyde dehydrogenase (EC 1.2.1.10)
Operon fruB-fruK-fruA
  Site: GCTGAATCGTTTCAAT at -35 (score 5.4)
  fruB (STM2206): Fructose-specific phosphocarrier protein HPr (EC 2.7.1.69) / PTS system, fructose-specific IIA component (EC 2.7.1.69)
  fruK (STM2205): 1-phosphofructokinase (EC 2.7.1.56)
  fruA (STM2204): PTS system, fructose-specific IIB component (EC 2.7.1.69) / PTS system, fructose-specific IIC component (EC 2.7.1.69)
Operon pfkA
  Site: CCTGAATCAATTCAGC at -122 (score 5.1)
  pfkA (STM4062): 6-phosphofructokinase (EC 2.7.1.11)
Operon pckA
  Site: GGTGAATCGATATTGT at -287 (score 4.3)
  pckA (STM3500): Phosphoenolpyruvate carboxykinase [ATP] (EC 4.1.1.49)
Operon pykF
  Site: CTTGAATGGTTTCAGC at -221 (score 4.9)
  pykF (STM1378): Pyruvate kinase (EC 2.7.1.40)
Operon ppsA
  Site: GCTTGAACGATTCACC at -103 (score 4.6)
  ppsA (STM1349): Phosphoenolpyruvate synthase (EC 2.7.9.2)
Operon glk
  Site: GCTGAAACAAGAAAGT at -134 (score 4)
  glk (STM2403): Glucokinase (EC 2.7.1.2)
Operon nirB-nirD
  Site: GCTGAATCGTTAAGGT at -47 (score 4.6)
  nirB (STM3474): Nitrite reductase [NAD(P)H] large subunit (EC 1.7.1.4)
  nirD (STM3475): Nitrite reductase [NAD(P)H] small subunit (EC 1.7.1.4)
Operon manX-manY-manZ
  Site: TCTGAATCGATTCGCT at -83 (score 4.5)
  manX (STM1830): PTS system, mannose-specific IIA component (EC 2.7.1.69) / PTS system, mannose-specific IIB component (EC 2.7.1.69)
  manY (STM1831): PTS system, mannose-specific IIC component (EC 2.7.1.69)
  manZ (STM1832): PTS system, mannose-specific IID component (EC 2.7.1.69)
Operon epd-pgk-fbaA
  Site: GCTGAAGCGTTTCAGT at -137 (score 5.4)
  epd (STM3070): D-erythrose-4-phosphate dehydrogenase (EC 1.2.1.72)
  pgk (STM3069): Phosphoglycerate kinase (EC 2.7.2.3)
  fbaA (STM3068): Fructose-bisphosphate aldolase class II (EC 4.1.2.13)
Operon mtlA
  Site: AGTTGAACGATTCAGT at -124 (score 4.1)
  mtlA (STM3685): mannitol-specific PTS system, IIABC components
Operon ptsH-ptsI-crr
  Site: GCTGAATCGATTTTAT at -219 (score 4.7)
  ptsH (STM2431): PTS family, Hpr protein, phosphohistidinoprotein-hexose phosphotransferase
  ptsI (STM2432): Phosphoenolpyruvate-protein phosphotransferase of PTS system (EC 2.7.3.9)
  crr (STM2433): PTS system, glucose-specific IIA component (EC 2.7.1.69)
Operon crp
  Site: GCTGAAGCGAGACACC at -225 (score 4.3)
  crp (STM3466): Catabolite gene activator (cAMP receptor protein), CRP family
Operon aroP
  Site: TCTGAACCGATTCAAC at -325 (score 4.4)
  aroP (STM0150): Aromatic amino acid transport protein AroP
Operon ppc
  Site: GCTGAACCGATTTCGC at -209 (score 4.1)
  ppc (STM4119): Phosphoenolpyruvate carboxylase (EC 4.1.1.31)
Operon aceB-aceA-aceK
  Site: CCTAAAGCGTTTCAGC at -250 (score 4.8)
  aceB (STM4183): Malate synthase (EC 2.3.3.9)
  aceA (STM4184): Isocitrate lyase (EC 4.1.3.1)
  aceK (STM4185): Isocitrate dehydrogenase phosphatase (EC 2.7.11.5)/kinase (EC 3.1.3.-)
Operon edd-eda
  Site: CCTGAAACGATTTTGC at -113 (score 4.7)
  edd (STM1885): Phosphogluconate dehydratase (EC 4.2.1.12)
  eda (STM1884): 2-dehydro-3-deoxyphosphogluconate aldolase (EC 4.1.2.14)
Operon fbp
  Site: GCTGGCGCGATTCACC at -89 (score 4.3)
  fbp (STM4415): Fructose-1,6-bisphosphatase, type I (EC 3.1.3.11)
Operon nuoA-nuoB-nuoD-nuoE-nuoF-nuoG-nuoH-nuoI-nuoJ-nuoK-nuoL
  Site: ACGGACACGATTCAAC at -283 (score 3.6)
  nuoA (STM2328): NADH dehydrogenase I chain A
  nuoB (STM2327): NADH dehydrogenase I chain B
  nuoD (STM2326): NADH dehydrogenase I chain C,D
  nuoE (STM2325): NADH dehydrogenase I chain E
  nuoF (STM2324): NADH dehydrogenase I chain F
  nuoG (STM2323.S): NADH dehydrogenase I chain G
  nuoH (STM2322): NADH dehydrogenase I chain H
  nuoI (STM2321): NADH dehydrogenase I chain I
  nuoJ (STM2320): NADH dehydrogenase I chain J
  nuoK (STM2319): NADH dehydrogenase I chain K
  nuoL (STM2318): NADH dehydrogenase I chain L
Operon tpiA
  Site: GTTGAACCGATTAAGC at -163 (score 4.6)
  tpiA (STM4081): Triosephosphate isomerase (EC 5.3.1.1)
Operon pdhR-aceE-aceF
  Site: GTTGAATCGGTTCAGA at -253 (score 4.5)
  pdhR (STM0151): Transcriptional repressor for pyruvate dehydrogenase, GntR family
  aceE (STM0152): Pyruvate dehydrogenase E1 component (EC 1.2.4.1)
  aceF (STM0153): Dihydrolipoamide acetyltransferase component of pyruvate dehydrogenase complex (EC 2.3.1.12)
Operon gapA
  Site: ATTGACACGATTCCGC at -87 (score 3.7)
  gapA (STM1290): NAD-dependent glyceraldehyde-3-phosphate dehydrogenase (EC 1.2.1.12)
Operon gpmM-yibP-yibQ
  Site: ATTTTATCGATTCAGC at -66 (score 4.1)
  gpmM (STM3704): 2,3-bisphosphoglycerate-independent phosphoglycerate mutase (EC 5.4.2.1)
  yibP (STM3705): murein hydrolase
  yibQ (STM3706): protein of unknown function DUF610
